INTS9: pathway-derived functional interactions
Reactome functional interaction network. Organism: Homo sapiens.

- INTS9 is acted on by [activation] PCF11, SSU72, SUPT4H1, SUPT5H.
- INTS9 is acted on by [catalysis, same complex, shared input] CCNK, CCNT1, CCNT2, CDK7, CDK9, GTF2A1, GTF2A2, GTF2B, GTF2E1, GTF2E2, GTF2F1, GTF2F2, POLR2A, POLR2B, POLR2C, POLR2D, POLR2E, POLR2F, POLR2G, POLR2H, POLR2I, POLR2J, POLR2K, POLR2L, POU2F1, POU2F2, RPAP2, RPRD1A, RPRD1B, RPRD2, SNAPC1, SNAPC2, SNAPC3, SNAPC4, SNAPC5, SP1, TAF11, TAF13, TAF5, TAF6, TAF8, TAF9, TBP, ZNF143.
- INTS9 is functionally linked, without direction, to [same complex, shared input] ELL, ELL2, ELL3, ICE1, ICE2, NCBP1, NCBP2, PHAX, SRRT, ZC3H8.
- INTS9 is functionally linked, without direction, to [same complex] INTS1, INTS10, INTS11, INTS12, INTS13, INTS14, INTS2, INTS3, INTS4, INTS5, INTS6, INTS7, INTS8, NABP1, NABP2.